Schematic diagram illustrating a possible pathway by which hypoxia, chronic inflammation, and IGFBP-3 inhibit adiponectin transcription
IGFBP-3, Hypoxia and TNF-α Inhibit Adiponectin Transcription. Giovanna Zappalà, et al. Biochem Biophys Res Commun. ;382(4):785-789. PMC2700779, F4

Schematic diagram illustrating a possible pathway by which hypoxia, chronic inflammation, and IGFBP-3 inhibit adiponectin transcription. Reduced adiponectin levels contribute to the development of insulin resistance and the metabolic syndrome, increasing the risk of type 2 diabetes and cardiovascular disease. In obesity, adipose tissue exists in a hypoxic state of chronic inflammation. Both hypoxia and the pro-inflammatory cytokine TNF-α inhibit adiponectin expression.Rosiglitazone activates RXR-α-PPAR-γ heterodimers bound to a PPRE in the adiponectin promoter to stimulate adiponectin transcription. We show that an hypoxia-mimetic agent (cobalt chloride), TNF-α, and IGFBP-3 inhibit rosiglitazone-stimulated adiponectin transcription. Although the inhibitory effects of hypoxia and TNF-α may be direct, we hypothesize that IGFBP-3, whose transcription is induced by hypoxia and TNF-α [; ; ; ; ; ], may mediate their inhibition of adiponectin transcription by binding to RXR-α [], disrupting RXR-α-PPAR-γ complexes so that they cannot activate the PPRE in the adiponetin promoter.

Text mining of the figure suggests these Homo sapiens genes: PPARD, PPARA, RXRB, ADIPOQ, PPARG, TNF, RXRG, IGFBP3, RXRA
